RNA-seq identifies synergistic (GxE) genes, which are enriched in NF-kB signaling pathway
Adolescent Δ9-THC exposure and astrocyte-specific genetic vulnerability converge on NF-κB-COX-2 signaling to impair memory in adulthood. Yan Jouroukhin, et al. Biol Psychiatry. ;85(11):891-903. PMC6525084, F3

A – In aDN-Disc1 mice exposed to Δ9-THC, there were 145 differentially expressed genes (FDR < 0.20; see circle at upper right). Over a third of the 145 genes (56, 38.6%; see red shaded portion of circle) were synergistic (GxE) genes since they were not found to be differentially expressed by aDN-Disc1 or THC alone. Two of the genes (Ddit4, Sgk1) were also differentially expressed by aDN-Disc1 or THC alone, and 87 genes were differentially expressed by aDN-Disc1 alone. The oval represents six genes differentially expressed after THC treatment: three were differentially expressed in wild type mice, and three in the aDNn-Disc1 mice of which two were in aDNA-Disc1 mice treated with THC.B – GxE genes are enriched for membership in the NF-kB activation by viruses pathway (z-score = 2.00; p = 1.74E-03; BH-adjusted p-value [FDR] = 0.0253, 4 genes; all up-regulated: Akt2, Cd4, Itga5, and Prkch).

Text mining of the figure suggests these Homo sapiens genes: LCK, TRAF2, TBP
